A biosynthetic gene cluster
Organism: Streptomyces pristinaespiralis (NCBI taxon 38300)
Biosynthetic class: NRPS, Type I (release by macrolactonization); PKS, Type I
Locus: FR681999.1, positions 0-41840. Evidence linking the locus to the compound: Knock-out studies
Annotation: completeness partial, quality questionable, entry retired (Cluster split over multiple loci.).

Split over multiple genomic loci: FR681999, FR682000 and FR682001.

Annotated genes
- pglE (CBW45641.1): phenylglycine aminotransferase
- pglB (CBW45645.1): pyruvate-dehydrogenase E1 component, alpha subunit
- pglC (CBW45644.1): pyruvate-dehydrogenase E1 component, beta subunit
- pglD (CBW45643.1): thioesterase type II
- pglA (CBW45646.1): hydroxyacyl-dehydrogenase
- mbtY (CBW45642.1): MbtH-like protein
- papR6 (CBW45649.1): response regulator
- papR1 (CBW45751): SARP-type regulator
- papR2 (CBW45736): SARP-type regulator
- papR3 (CBW45765): TetR-like regulator
- papR4 (CBW45766): SARP-type regulator
- papR5 (CBW45767): TetR-like regulator
- spbR (CBW45769): autoregulator receptor protein; TetR-type regulator
- snbU (CBW45768): cytochrome P450 monooxygenase
- snaE1 (CBW45749): hybrid PKS/NRPS
- samS (CBW45636): S-adenosylmethionine synthetase
- snaB (CBW45637): PIIA synthase subunit B
- snaA (CBW45639): PIIA synthase subunit A
- snaC (CBW45737): NADH:FMN oxidoreductase
- snaD (CBW45640): PII peptide synthetase
- snaQ (CBW45733): flavin-dependent oxidoreductase
- snaP (CBW45734): thioesterase
- snaO (CBW45735): sarcosine oxidase
- snaN (CBW45738): 4'-phosphopantetheinyl transferase
- snaM (CBW45739): acyltransferase
- snaE4 (CBW45740): hybrid NRPS/PKS
- snaE3 (CBW45741): hybrid NRPS/PKS
- snaL (CBW45742): hypothetical protein
- snaK (CBW45743): enyol-CoA hydratase
- snaJ (CBW45744): enyol-CoA hydratase
- snaI (CBW45745): HMG-CoA synthase-like protein
- snaH (CBW45746): beta-ketoacyl-ACP synthase
- snaG (CBW45747): acyl carrier protein
- snaE2 (CBW45748): hybrid PKS/NRPS
- snaF (CBW45750): branched-chain alpha-keto acid decarboxylase
- papM (CBW45752): N-methylase
- papB (CBW45753): mutase
- papC (CBW45754): dehydrogenase
- papA (CBW45755): p-aminobenzoate synthase
- snbF (CBW45756): cytochrome P45 monooxygenase
- pipA (CBW45757): lysine cyclodeaminase
- snbA (CBW45758): PI synthetase 1
- hpaA (CBW45759): L-lysine 2-aminotransferase
- snbT (CBW45760): 4-oxalocrotonate tautomerase
- snbR (CBW45761): protein of the major Facilitator superfamily
- snbS (CBW45762): methylmalonyl-CoA decarboxylase alpha-subunit
- snbW (CBW45763): hypothetical protein
- snbV (CBW45764): hypothetical protein

References: PMID 21342465, doi:10.1016/j.ijmm.2013.08.008

This cluster makes pristinamycin IA, Pristinamycin IIA (MIBiG BGC0000952).

Compounds
- pristinamycin IA: also called virginiamycin, streptogramin, staphylomycin, synercid, pyostacine, ostreogrycin, synergistin, mikamycin; C45H54N8O10 (Pristinamycin IA), , 867.0000 Da; moieties L-2-aminobutyric acid, L-pipecolic acid, L-hydroxypicolinic acid, L-dimethylamino-phenylalanine, L-phenylglycine; SMILES CCC1C(=O)N2CCCC2C(=O)N(C(C(=O)N3CCC(=O)CC3C(=O)NC(C(=O)OC(C(C(=O)N1)NC(=O)C4=C(C=CC=N4)O)C)C5=CC=CC=C5)CC6=CC=CC=C6)C.C[C@@H]1/C=C/C(=O)NC/C=C/C(=C/[C@H](CC(=O)CC2=NC(=CO2)C(=O)N3CCC=C3C(=O)O[C@@H]1C(C)C)O)/C; structure evidence: NMR [doi:10.1016/j.ijmm.2013.08.008]; database ids pubchem:11136668
- Pristinamycin IIA: also called virginiamycin, streptogramin, staphylomycin, synercid, pyostacine, ostreogrycin, synergistin, mikamycin; C28H35N3O7, 525.6000 Da; moieties serine, proline, glycine; SMILES CCC1C(=O)N2CCCC2C(=O)N(C(C(=O)N3CCC(=O)CC3C(=O)NC(C(=O)OC(C(C(=O)N1)NC(=O)C4=C(C=CC=N4)O)C)C5=CC=CC=C5)CC6=CC=CC=C6)C.C[C@@H]1/C=C/C(=O)NC/C=C/C(=C/[C@H](CC(=O)CC2=NC(=CO2)C(=O)N3CCC=C3C(=O)O[C@@H]1C(C)C)O)/C; structure evidence: NMR [doi:10.1016/j.ijmm.2013.08.008]; database ids pubchem:5354042